Cdk10 (MGI:MGI:2448549)
Organism: Mus musculus
Type: Gene Ontology causal activity model

Annotated activities:
- Cdk10 has cyclin-dependent protein kinase activity [genetic interaction: PMID 24218572]
- Cdk10 acts causally upstream of or within positive regulation of MAPK cascade [genetic interaction: PMID 24218572]
- Cdk10 has protein binding; input Ccnq [physical interaction: PMID 24218572]
Other statements:
- Cdk10 (located in intracellular anatomical structure) [sequence orthology: GO_REF:0000008]
- Cdk10 (located in nucleus) [sequence orthology: GO_REF:0000008]